MNXR159951: O-antigen group O:42 polymerase yielding a short O antigen length (15 repeat units)

Reaction: Periplasmic O antigen group O:42 polysaccharide with a short chain length (15 repeat units) (MNXM1092338) + 4 undecaprenyl diphosphate (MNXM1364680) = 5 Periplasmic O antigen group O:42 repeat unit on undecaprenyl diphosphate carrier (MNXM1094369)
Not balanced or not checked.

The same reaction in each source database:
- BiGG OA42PST (O-antigen group O:42 polymerase yielding a short O antigen length (15 repeat units)): 4 Undecaprenyl diphosphate + Periplasmic O antigen group O:42 polysaccharide with a short chain length (15 repeat units) = 5 Periplasmic O antigen group O:42 repeat unit on undecaprenyl diphosphate carrier
